# INPP1
Organism: Homo sapiens
Identifier: P49441
Protein name: Inositol polyphosphate 1-phosphatase

Regulation collected from pathway and interaction resources:
AR (Androgen receptor) regulates transcription of INPP1 [HTRIdb; PMID 20610535]
Binding partners, no direction known: LIG1 [HPRD, SPIKE; PMID 16169070]

Intercellular roles and location: intracellular, receptor